A KEGG ortholog group

Diseases
  Deafness, autosomal recessive (H00605)

Functional classification
  KEGG Orthology (KO) > Brite Hierarchies > Protein families: signaling and cellular processes > Glycosylphosphatidylinositol (GPI)-anchored proteins
  Glycosylphosphatidylinositol (GPI)-anchored proteins > Others

Name of this ortholog: otoancorin
KEGG ortholog K25029
Symbol: OTOA

Genes in model organisms
  Homo sapiens (human): OTOA
  Mus musculus (house mouse): Otoa
  Rattus norvegicus (rat): Otoa
  Danio rerio (zebrafish): otoa

References
  Zwaenepoel I et al. Otoancorin, an inner ear protein restricted to the interface between the apical surface of sensory epithelia and their overlying acellular gels, is defective in  autosomal recessive deafness DFNB22. Proc Natl Acad Sci U S A 99:6240-5 (2002) doi:10.1073/pnas.082515999
